A scheme showing proposed metabolic pathways for LCA in mice
Effects of feeding bile acids and a bile acid sequestrant on hepatic bile acid composition in mice. Youcai Zhang, et al. J Lipid Res. 2010 Nov;51(11):3230-3242. PMC2952563, F7

A scheme showing proposed metabolic pathways for LCA in mice. The dark arrows indicate the major metabolic pathway. The number in the parenthesis indicates the average concentration of individual BAs in mouse livers. LCA (0.1→3.1) means that LCA was increased from 0.1 to 3.1 nmol/g in livers of male mice fed LCA. BA, bile acid; CDCA, chenodeoxycholic acid; HDCA, hyodeoxycholic acid; LCA, lithocholic acid; MDCA, murideoxycholic acid; TCDCA, taurochenodeoxycholic acid; THCA, taurohyocholic acid; THDCA, taurohyodeoxycholic acid; TLCA, taurolithocholic acid; TLCAS, taurolithocholic acid sulfate; TαMCA, tauro-α-muricholic acid; TMDCA, tauromurideoxycholic acid.

Automatic matches of the figure's words to Mus musculus gene names (unchecked): oh, Tl, Dh
